Differential STAT1 and STAT3 signaling pathways in wild type (WT) and neonatal Fc receptor (FcRn) knockout (KO) podocytes
PMC6879880
